MNXR147745: fatty-acyl-ethyl-ester synthase

Reaction: ethanol (MNXM1108092) + a long-chain fatty acid (MNXM726854) = a long-chain acyl ethyl ester (MNXM732090) + H2O (WATER)
Not balanced or not checked.
EC numbers: 3.1.1.67 (fatty-acyl-ethyl-ester synthase)

The same reaction in each source database:
- MetaCyc FATTY-ACYL-ETHYL-ESTER-SYNTHASE-RXN: a long-chain acyl ethyl ester + H2O => a long-chain fatty acid + ethanol + H+
- ModelSEED rxn19695 (fatty-acyl-ethyl-ester synthase; FAEES; FATTY-ACYL-ETHYL-ESTER-SYNTHASE-RXN.c; long-chain-fatty-acyl-ethyl-ester acylhydrolase): H2O + Long-Chain-Acyl-Ethyl-Esters = H+ + Ethanol + Long-Chain-Fatty-Acids
